MIS18BP1: pathway-derived functional interactions
Reactome functional interaction network. Organism: Homo sapiens.

- MIS18BP1 is acted on by [catalysis] CCNA2, CDK1.
- MIS18BP1 is functionally linked, without direction, to [same complex, shared input] CENPA, CENPC, CENPH, CENPI, CENPK, CENPL, CENPM, CENPN, CENPO, CENPP, CENPQ, CENPS, CENPT, CENPU, CENPW, CENPX, H4C1, HJURP, ITGB3BP, KNL1, NPM1, RBBP4, RBBP7, RUVBL1.
- MIS18BP1 is functionally linked, without direction, to [same complex] MIS18A, OIP5.
- MIS18BP1 is functionally linked, without direction, to [shared input] RSF1, SMARCA5.